cbl (ZFIN:ZDB-GENE-041114-207)
Organism: Danio rerio
Type: Gene Ontology causal activity model

Annotated activities:
- cbl acts causally upstream of or within definitive hemopoiesis [mutant phenotype: PMID 26104663]